Text mining of the figure suggests these Homo sapiens genes: TRBV20OR9-2, TRA, TRB, TRD, TRG, MYC, SREBF1, SREBF2, MGAT1, MGAT2, MGAT3, MGAT4A, MGAT4B, MGAT4C, MGAT4D, MGAT5, MGAT5B, PAEP, PREP, PTPN22, ATP2A1, ATP2A2, ATP2A3, HSPG2, PLCE1, PLCZ1, PLCB1, PLCB2, PLCB3, PLCB4, PLCD1, PLCD3, PLCD4, PLCG1, PLCG2, MAPK1, MAPK3, MAPK11, MAPK12, MAPK13, MAPK14, MAPK8, MAPK9, MAPK10

Caption: (A) Activation of T-cell receptor (TCR)-mediated signaling induction of costimulatory and cytokine receptor-mediated signaling takes place. Activation of these signaling pathways results in the downstream activation of mTOR and C-Myc and the reprogramming of activated T-cell metabolism. (B) Metabolite produced inside the cell regulates the signaling pathway of activated T cells. Afterward, the activation-activated T cells increase the uptake of glucose and amino acids, which results in a significant increase in the metabolite concern with these biomolecules. This increased level of metabolites influences the signaling pathways (TCR mediated, costimulatory, cytokine mediated) of activated T cells, which further alter the metabolism of activated T cells.
Paper: Role of cytokine in malignant T-cell metabolism and subsequent alternation in T-cell tumor microenvironment. Megha Yadav, et al. Front Oncol. 2023;13(10):1235711. PMC10513393, F4
Pathway figure: Activation of T-cell receptor (TCR)-mediated signaling induction of costimulatory and cytokine receptor-mediated signaling takes place
